# Pargyline hydrochloride (USAN)
KEGG drug D02564
Also called: Eutonyl (TN)

Properties:
- Formula: C11H13N. HCl
- Exact mass: 195.0815
- Mol weight: 195.69

Efficacy:
- Antidepressant, Antihypertensive, Monoamine oxidase (MAO) inhibitor

Targets:
- MAO

Pathways of the targets:
- Serotonergic synapse (hsa04726)
- Dopaminergic synapse (hsa04728)

Interactions:
- Drug interaction

Class:
- Neuropsychiatric agent
- DG01568  MAO inhibitor
- DG01519  Non-selective monoamine oxidase inhibitor

Classification:
- Anatomical Therapeutic Chemical (ATC) classification > C CARDIOVASCULAR SYSTEM > C02 ANTIHYPERTENSIVES > C02K OTHER ANTIHYPERTENSIVES > C02KC MAO inhibitors > C02KC01 Pargyline
- Drug groups > Neuropsychiatric agent > DG01568  MAO inhibitor > DG01519  Non-selective monoamine oxidase inhibitor > DG00264  Pargyline
- Target-based classification of drugs > Enzymes > Oxidoreductases (EC1) > Amine oxidases > MAO

Comment:
- ATC code: C02KC01
- Chemical structure group: DG00264

Cross-references:
- CAS: 306-07-0
- PubChem: 17396735
- LigandBox: D02564
- NIKKAJI: J268.733J
